MNXR174846: ATP phosphohydrolase (disaccharide-importing)

Reaction: H(+) [side 1] + ADP [side 1] + XXFG xyloglucan oligosaccharide [side 1] + phosphate [side 1] = ATP [side 1] + XXFG xyloglucan oligosaccharide [side 2] + H2O [side 1]
Mass and charge balanced. Transport between compartments.
Compounds:
- H(+) (MNXM1; mnx:PROTON), H, charge 1, SMILES [H+]
- ADP (MNXM40333; chebi:456216), C10H12N5O10P2, charge -3, SMILES NC1=NC=NC2=C1N=CN2[C@@H]1O[C@H](COP(=O)([O-])OP(=O)([O-])[O-])[C@@H](O)[C@H]1O
- XXFG xyloglucan oligosaccharide (MNXM89202; metacycM:CPD-13418), C51H86O42, charge 0, SMILES C[C@H]1O[C@@H](O[C@H]2[C@H](O[C@H]3[C@@H](OC[C@H]4O[C@@H](O[C@H]5[C@H](O)[C@@H](O)C(O)O[C@@H]5CO)[C@H](O)[C@@H](O)[C@@H]4O[C@@H]4O[C@H](CO[C@H]5OC[C@@H](O)[C@H](O)[C@H]5O)[C@@H](O[C@@H]5O[C@H](CO[C@H]6OC[C@@H](O)[C@H](O)[C@H]6O)[C@@H](O)[C@H](O)[C@H]5O)[C@H](O)[C@H]4O)OC[C@@H](O)[C@@H]3O)O[C@H](CO)[C@H](O)[C@@H]2O)[C@H](O)[C@@H](O)[C@H]1O
- phosphate (MNXM9; chebi:43474), HO4P, charge -2, SMILES [H]OP(=O)([O-])[O-]
- ATP (MNXM3; chebi:30616), C10H12N5O13P3, charge -4, SMILES NC1=NC=NC2=C1N=CN2[C@@H]1O[C@H](COP(=O)([O-])OP(=O)([O-])OP(=O)([O-])[O-])[C@@H](O)[C@H]1O
- H2O (WATER; mnx:WATER), H2O, charge 0, SMILES [H]O[H]
EC numbers: 3.6.3.18 (Transferred entry: 7.5.2.2)

The same reaction in each source database:
- ModelSEED rxn18527 (ATP phosphohydrolase (disaccharide-importing); 3.6.3.18-RXN.ce.metaexp.CPD-13418_CPD-13418; oligosaccharide-transporting ATPase): H2O [inside] + ATP [inside] + XXFG xyloglucan oligosaccharide [outside] = ADP [inside] + Phosphate [inside] + H+ [inside] + XXFG xyloglucan oligosaccharide [inside]
